Regulator: SIN3B
Type: protein
Organism: Homo sapiens
Identifier: O75182
Protein name: Paired amphipathic helix protein Sin3b

Targets:
- SIN3B down-regulates the activity of TP53 by binding. PMID 26181367
- SIN3B is a component of Sin3B_complex (complex). PMID 21041482